Lysophosphatidic acid receptor 5 (LPAR5, UniProt Q9H1C0)

Organism: Homo sapiens

Function
Receptor for lysophosphatidic acid (LPA), a mediator of diverse cellular activities

Reactions it takes part in
[Gα:Guanosine diphosphate:Gβγ:Lysophosphatidic acid receptor 5] => Gβγ + [Guanosine triphosphate:Gα] + [Lysophosphatidic acid:Lysophosphatidic acid receptor 5]

Regulation
Lysophosphatidic acid activates (+) [Gα:Guanosine diphosphate:Gβγ:Lysophosphatidic acid receptor 5]